Reaction: UDPgalactose + Sphingosine <-> UDP + Psychosine (SABIO-RK)
Pathways: Sphingolipid metabolism
KEGG Reaction: R01928